Curated chemical-gene interactions, Comparative Toxicogenomics Database
Organism: Mus musculus

The compound results in decreased expression of mRNA:
- Tuba1a (PMID 27015953)

Effects on cell and tissue processes:
- the compound results in increased positive regulation of cell death, in Embryonic Stem Cells, Cells, Cultured (PMID 27015953)
- the compound results in increased positive regulation of cell death, in Neural Stem Cells, Cells, Cultured (PMID 27015953)

Compound: nintedanib (MeSH C530716)
